DIT1 (SGD:S000002811)
GO-CAM causal activity model. Organism: Saccharomyces cerevisiae S288C.

Annotated activities:
- DIT1 has catalytic activity [PMID 8183942]
- DIT1 acts in ascospore wall assembly [PMID 8183942]
Other statements:
- DIT1 (located in cytosol (part of ascospore-type prospore)) [PMID 32503197]